Organism: Homo sapiens
Source: CORUM
Cell line: HEK293 cells
Purification: coimmunoprecipitation
Reference: PMID 16513638

Subunits (2):
- CASR (calcium sensing receptor): Extracellular calcium-sensing receptor
- RNF19A (ring finger protein 19A, RBR E3 ubiquitin protein ligase): E3 ubiquitin-protein ligase RNF19A

Complex: CASR-RNF19A complex
Calcium-sensing receptors (CaR) contribute to regulation of systemic calcium homeostasis by activation of G(q)- and G(i)-linked signaling pathways in the parathyroids, kidney, and intestine (PMID: 16513638).
Synonyms: CASR-Dorfin complex
Functions: G protein-coupled receptor signaling pathway; proteasomal protein catabolic process; protein ubiquitination; calcium ion homeostasis
